Organism: Yersinia pseudotuberculosis serotype I (strain IP32953)

Member: TDP-N-acetylfucosamine:lipid II N-acetylfucosaminyltransferase, gene wecF (YPTB0177), UniProt Q66G07, EC 2.4.1.325
  beta-D-ManNAcA-(1->4)-alpha-D-GlcNAc-di-trans,octa-cis-undecaprenyl diphosphate + dTDP-4-acetamido-4,6-dideoxy-alpha-D-galactose = alpha-D-FucNAc4-(1->4)-beta-D-ManNAcA-(1->4)-D-GlcNAc-undecaprenyl diphosphate + dTDP + H(+) [RHEA:28759]
  Location: Cell inner membrane; Peripheral membrane protein
  Evidence for the pathway: by sequence model
Member: UDP-N-acetyl-D-mannosaminuronic acid transferase, gene wecG (YPTB0179), UniProt Q66G05, EC 2.4.1.180
  UDP-N-acetyl-alpha-D-mannosaminouronate + N-acetyl-alpha-D-glucosaminyl-di-trans,octa-cis-undecaprenyl diphosphate = beta-D-ManNAcA-(1->4)-alpha-D-GlcNAc-di-trans,octa-cis-undecaprenyl diphosphate + UDP + H(+) [RHEA:28366]
  Evidence for the pathway: by sequence model
Member: Probable ECA polymerase, gene wzyE (YPTB0178), UniProt Q66G06
  Location: Cell inner membrane; Multi-pass membrane protein
  Function: Probably involved in the polymerization of enterobacterial common antigen (ECA) trisaccharide repeat units.
  Evidence for the pathway: by sequence model

Pathway: enterobacterial common antigen biosynthesis (bacterial outer membrane biogenesis) in Yersinia pseudotuberculosis serotype I (strain IP32953).
